Reactions recorded in ECMDB (Escherichia coli K-12 MG1655)

Water + a palmitoleoyl-[acp] => a holo-[acyl-carrier protein] + Hydrogen ion + Hexadecenoate (n-C16:1) (PW_R002776)
a cis-vaccenoyl-[acp] + Water => Hydrogen ion + a holo-[acyl-carrier protein] + Vaccenic acid (PW_R002782)
a palmitoleoyl-[acp]  + a malonyl-[acp] + Hydrogen ion => a holo-[acyl-carrier protein] + Carbon dioxide + 3-oxo-cis-vaccenoyl-[acp] (PW_R002777)
Acetyl-CoA + Hydrogen carbonate + Adenosine triphosphate => Adenosine diphosphate + Phosphate + Hydrogen ion + Malonyl-CoA + ADP (PW_R002783)
Malonyl-CoA + a holo-[acyl-carrier protein]  => Coenzyme A + a malonyl-[acp] (PW_R002784)
Malonyl-CoA + a holo-[acyl-carrier protein] => Coenzyme A + a malonyl-[acp] (PW_R003384)
a malonyl-[acp] + Hydrogen ion + Acetyl-CoA => Carbon dioxide + Coenzyme A + acetoacetyl-[acp] (PW_R002785)
Acetyl-CoA + a holo-[acyl-carrier protein] => Coenzyme A + an acetyl-[acp] (PW_R003386)
L-Arginine + tRNA(Arg) + Adenosine triphosphate + Hydrogen ion => Pyrophosphate + Adenosine monophosphate + L-arginyl-tRNA(Arg) (PW_R002823)
L-Cysteine + tRNA(Cys) + Adenosine triphosphate + Hydrogen ion => Pyrophosphate + Adenosine monophosphate + L-cysteinyl-tRNA(Cys) (PW_R002824)
L-Glutamic acid + Adenosine triphosphate + Hydrogen ion + tRNA(Glu) + L-Glutamate => Pyrophosphate + Adenosine monophosphate + L-glutamyl-tRNA(Glu) (PW_R002825)
8 L-Glutamic acid + 8 Hydrogen ion + 8 Adenosine triphosphate + 8 tRNA(Glu) + 8 L-Glutamate => 8 Adenosine monophosphate + 8 Pyrophosphate + 8 L-glutamyl-tRNA(Glu) (PW_R003472)
L-Alanine + Adenosine triphosphate + Hydrogen ion + tRNA(Ala) => Pyrophosphate + Adenosine monophosphate + L-alanyl-tRNA(Ala) (PW_R002826)
Glycine + Adenosine triphosphate + Hydrogen ion + tRNA(gly) => Adenosine monophosphate + Pyrophosphate + Glycyl-tRNA(Gly) (PW_R002827)
L-Threonine + Adenosine triphosphate + Hydrogen ion + tRNA(Thr) => Pyrophosphate + Adenosine monophosphate + L-Threonyl-tRNA(Thr) (PW_R002829)
L-Serine + Adenosine triphosphate + Hydrogen ion + tRNA(Ser) => Adenosine monophosphate + Pyrophosphate + L-Seryl-tRNA(Ser) (PW_R002828)
L-Leucine + Adenosine triphosphate + Hydrogen ion + tRNA(Leu) => Adenosine monophosphate + Pyrophosphate + L-Leucyl-tRNA(Leu) (PW_R002830)
L-Valine + Adenosine triphosphate + Hydrogen ion + tRNA(Val) => Adenosine monophosphate + Pyrophosphate + L-Valyl-tRNA(Val) (PW_R002831)
L-Isoleucine + Adenosine triphosphate + Hydrogen ion + tRNA(Ile) => L-Isoleucyl-tRNA(Ile) + Adenosine monophosphate + Pyrophosphate (PW_R002832)
L-Glutamine + Adenosine triphosphate + Hydrogen ion + tRNA(Gln) => Adenosine diphosphate + Pyrophosphate + L-Glutaminyl-tRNA(Gln) + ADP (PW_R002833)
L-Aspartic acid + Adenosine triphosphate + Hydrogen ion + tRNA(Asp) => Pyrophosphate + Adenosine monophosphate + L-aspartyl-tRNA(Asp) (PW_R002834)
L-Tyrosine + Adenosine triphosphate + Hydrogen ion + tRNA(Tyr) => Adenosine monophosphate + Pyrophosphate + L-tyrosyl-tRNA(Tyr) (PW_R002835)
L-Tryptophan + Adenosine triphosphate + Hydrogen ion + tRNA(Trp) => Adenosine monophosphate + Pyrophosphate + L-tryptophyl-tRNA(Trp) (PW_R002836)
L-Phenylalanine + Adenosine triphosphate + Hydrogen ion + tRNA(Phe) => Adenosine monophosphate + Pyrophosphate + L-phenylalanyl-tRNA(Phe) (PW_R002837)
L-Asparagine + Adenosine triphosphate + Hydrogen ion + tRNA(Asn) => Pyrophosphate + Adenosine monophosphate + L-asparaginyl-tRNA(Asn) (PW_R002838)
L-Histidine + Adenosine triphosphate + Hydrogen ion + tRNA(His) => Adenosine monophosphate + Pyrophosphate + L-histidyl-tRNA(His) (PW_R002839)
L-Lysine + Adenosine triphosphate + Hydrogen ion + tRNA(Lys) => Adenosine monophosphate + Pyrophosphate + L-Lysyl-tRNA (PW_R002840)
L-Methionine + Adenosine triphosphate + Hydrogen ion + tRNA(Met) => Adenosine monophosphate + Pyrophosphate + L-methionyl-tRNA(Met) (PW_R002841)
L-Proline + Adenosine triphosphate + Hydrogen ion + tRNA(Pro) => Adenosine monophosphate + Pyrophosphate + L-prolyl-tRNA(Pro) (PW_R002842)
3-Phosphoglyceric acid + NAD + 3-Phosphoglycerate => NADH + Hydrogen ion + Phosphohydroxypyruvic acid (PW_R002843)
Phosphohydroxypyruvic acid + L-Glutamic acid + L-Glutamate => Oxoglutaric acid + DL-O-Phosphoserine (PW_R002844)
2-Oxo-3-hydroxy-4-phosphobutanoic acid + L-Glutamic acid + L-Glutamate <=> A-Ketoglutaric acid oxime + O-Phospho-4-hydroxy-L-threonine (PW_R003324)
DL-O-Phosphoserine + Water => Phosphate + L-Serine (PW_R002845)
L-Serine + Acetyl-CoA => Coenzyme A + O-Acetylserine (PW_R002846)
O-Acetylserine => Hydrogen ion + Acetic acid + L-Cysteine (PW_R002847)
O-Acetylserine + Hydrogen sulfide => Hydrogen ion + Acetic acid + L-Cysteine (PW_R002848)
L-Cysteine => Hydrogen ion + Hydrogen sulfide + 2-Aminoacrylic acid (PW_R003466)
Cis-2-Methylaconitate + Water <=> Methylisocitric acid (R04425; PMID 21988831)
3 NADPH + 5 Hydrogen ion + Sulfite => Hydrogen sulfide + 3 Water + 3 NADP (PW_R002849)
Sulfite + 3 NADPH + 5 Hydrogen ion => 3 Water + NADP + Hydrogen sulfide (PW_R003464)
Sulfide + Water + 3 NADP => Sulfite + 3 NADPH (PW_R003839)
Phosphoadenosine phosphosulfate + reduced thioredoxin => Sulfite + 2 Hydrogen ion + Adenosine 3',5'-diphosphate + 2 oxidized thioredoxin (PW_R002850)
Phosphoadenosine phosphosulfate + reduced thioredoxin => Sulfite + oxidized thioredoxin + Hydrogen ion + Adenosine 3',5'-diphosphate (PW_R003460)
Adenosine phosphosulfate + Adenosine triphosphate => Phosphoadenosine phosphosulfate + Adenosine diphosphate + Hydrogen ion + ADP (PW_R002851)
Adenosine triphosphate + Hydrogen ion + Sulfate => Adenosine phosphosulfate + Pyrophosphate (PW_R002852)
4-hydroxyphenylpyruvate + L-Glutamic acid + L-Glutamate => Oxoglutaric acid + L-Tyrosine (PW_R002858)
S-Adenosylmethionine + Hydrogen ion <=> S-Adenosylmethioninamine + Carbon dioxide (R00178; PMID 21988831)
Ketoleucine + L-Glutamic acid + L-Glutamate => Oxoglutaric acid + L-Leucine (PW_R002881)
Phenylpyruvic acid + L-Glutamic acid + L-Glutamate => Oxoglutaric acid + L-Phenylalanine (PW_R002861)
L-Glutamic acid + L-Glutamate <=> O-Phospho-4-hydroxy-L-threonine (PW_R003321)
L-Glutamic acid + L-Glutamate <=> Oxoglutaric acid + O-Phospho-4-hydroxy-L-threonine (PW_R003322)
L-Glutamic acid + L-Glutamate <=> O-Phospho-4-hydroxy-L-threonine + A-Ketoglutaric acid oxime (PW_R003323)
2-Oxo-3-hydroxy-4-phosphobutanoic acid + L-Glutamic acid + L-Glutamate <=> O-Phospho-4-hydroxy-L-threonine + Oxoglutaric acid (PW_R003326)
S-Adenosylmethioninamine + Putrescine + Ethylenediamine <=> 5'-Methylthioadenosine + Hydrogen ion + Spermidine (R01920; PMID 22102590, 21988831)
Phosphoribosyl pyrophosphate + Hydrogen ion => Pyrophosphate + Phosphoribosyl-ATP (PW_R002865)
Phosphoribosyl-ATP + Water => Hydrogen ion + Pyrophosphate + Phosphoribosyl-AMP (PW_R002866)
Phosphoribosyl-AMP + Water => AICAR (PW_R002867)
AICAR => PhosphoribosylformiminoAICAR-phosphate (PW_R002868)
Phosphoribulosylformimino-AICAR-P + L-Glutamine => L-Glutamic acid + Hydrogen ion + 5-Amino-4-imidazolecarboxyamide + D-Erythro-imidazole-glycerol-phosphate + L-Glutamate (PW_R002869)
L-histidinol-phosphate + Water => Phosphate + L-Histidinol (PW_R002872)